# probable aldolase (PA2843)

Organism: Pseudomonas aeruginosa PAO1
Location: Cytoplasmic
General function: aromatic amino acid family biosynthetic process
Specific function: 3-deoxy-7-phosphoheptulonate synthase activity

## Reactions
fructose 1,6-bisphosphate <=> glycerone phosphate + D-glyceraldehyde 3-phosphate

## Gene Ontology
Function: 3-deoxy-7-phosphoheptulonate synthase activity
Process: aromatic amino acid family biosynthetic process